Text mining of the figure suggests these Homo sapiens genes: OSR1, LHX1, SIX2, GATA3, FOXD1, PAX8, EYA1, WT1, GDNF, RET, SIX1

Caption: Mammalian kidney development. The kidney originates from the Osr1 + intermediate mesoderm (IM). The anterior IM gives rise to the Nephric Duct (pink) and the posterior IM to the metanephric mesenchyme (MM) (blue). Metanephric development begins with Gdnf secretion from the MM. The Ret + cells of the nephric duct respond to the signal with an outgrowth termed the ureteric bud (UB). The precise localization of the site of budding from the caudal end of the nephric duct requires the concerted action of growth factors (GDNF, Fgf, Bmp) and receptors (Ret, Fgfr, Alk) [–], signaling pathway modulators (Spry1/2) [] and transcription factors (Etv4/5, Smad) [,]. The MM gives rise to the Six2+ nephron progenitor cells (NPC) and the Foxd1 + stromal progenitor cells (SPC). The Ret + ureteric progenitor cells (UPC) are from the nephric duct lineage.
Paper: Epigenetic regulation of renal development. Samir S. El-Dahr, et al. Semin Cell Dev Biol. ;91:111-118. PMC7199433, F1
Pathway figure: Mammalian kidney development
